MNXR173291: Pectin pectylhydrolase

Reaction: methanol + Pectate = Pectin + H2O
Not balanced or not checked.
Compounds:
- methanol (MNXM729799; chebi:17790), CH4O, charge 0, SMILES [H]OC([H])([H])[H]
- Pectate (MNXM739248; sabiorkM:5104), C18H26O19, charge 0, SMILES O=C(O)[C@H]1O[C@H](O[C@@H]2[C@H](O)[C@@H](O)[C@@H](O[C@@H]3[C@H](O)[C@@H](O)[C@H](O)O[C@@H]3C(=O)O)O[C@@H]2C(=O)O)[C@H](O)[C@@H](O)[C@H]1O
- Pectin (MNXM91259; seedM:cpd11601)
- H2O (WATER; mnx:WATER), H2O, charge 0, SMILES [H]O[H]
EC numbers: 3.1.1.11 (pectinesterase)

The same reaction in each source database:
- ModelSEED rxn15321 (Pectin pectylhydrolase; R02362): H2O + Pectin = Methanol + Pectate
